Organism: Actinobacillus pleuropneumoniae serotype 3 (strain JL03)

Sub-pathway: biotin from 7,8-diaminononanoate
Step 2 of 2: Biotin synthase, gene bioB (APJL_0118), UniProt B0BS22, EC 2.8.1.6
  (4R,5S)-dethiobiotin + (sulfur carrier)-SH + 2 reduced [2Fe-2S]-[ferredoxin] + 2 S-adenosyl-L-methionine = (sulfur carrier)-H + biotin + 2 5'-deoxyadenosine + 2 L-methionine + 2 oxidized [2Fe-2S]-[ferredoxin] [RHEA:22060]
  Cofactors: [4Fe-4S] cluster, [2Fe-2S] cluster
  Evidence for the pathway: by sequence model

Pathway: biotin biosynthesis (cofactor biosynthesis) in Actinobacillus pleuropneumoniae serotype 3 (strain JL03).
